# The Hepcidin (Hepcidin) Family (TC 8.A.37)

Transporter Classification Database family. Class 8: Accessory Factors Involved in Transport; subclass 8.A: Auxiliary transport proteins. 5 transport systems.

8.A.37.1.1  Hepcidin
Example: Hepcidin of Mus musculus (Q9EQ21) [Animal]
Protein: Hamp (Q9EQ21) - Hepcidin - Mus musculus (Mouse) - 1 TMS - Secreted
PMIDs: 11113132, 11447267, 15489334, 12729891
Pfam: PF06446

8.A.37.1.2  Human hepcidin (84 aas). Binds to and inhibits ferroportin (TC#2.A.100.1.4) (Le Gac et al. 2013). Causes ferroportin internalization and degradation (Rice et al. 2009).
Example: Hepcidin of Homo sapiens [Animals]
Protein: HAMP (P81172) - Hepcidin - Homo sapiens (Human) - 1 TMS - Secreted
Structures: 1M4E, 1M4F, 2KEF, 3H0T, 4QAE, 6WBV

8.A.37.1.3  Hepcidin antimicrobial peptide 4 of 95 aas.
Example: Hepcidin peptide of Pagrus auriga
Protein: BAH03288.1 - hepcidin antimicrobial peptide 4 - Pagrus auriga

8.A.37.1.4  Hepcidin-like protein of 81 aas
Example: Hepcidin-like protein of Python bivittatus
Protein: XP_015745747.1 - hepcidin-like - Python bivittatus - 1 TMS

8.A.37.1.6  Uncharacterized protein of 111 aas.
Example: UP of Quercus suber
Protein: POE55702.1 - hypothetical protein CFP56_27738 - Quercus suber